Reaction catalysed:
- N(6)-[(R)-lipoyl]-L-lysyl-[lipoyl-carrier protein] + D-xylulose 5-phosphate + holo-[ACP] = glycoloyl-[ACP] + N(6)-[(R)-dihydrolipoyl]-L-lysyl-[lipoyl-carrier protein] + D-glyceraldehyde 3-phosphate
Rhea reactions: N(6)-[(R)-lipoyl]-L-lysyl-[lipoyl-carrier protein] + D-xylulose 5-phosphate + holo-[ACP] = glycoloyl-[ACP] + N(6)-[(R)-dihydrolipoyl]-L-lysyl-[lipoyl-carrier protein] + D-glyceraldehyde 3-phosphate (RHEA:85527)

This is EC 2.3.1.330, D-xylulose 5-phosphate:acyl-carrier protein glycolyltransferase system.
Class: Transferases (EC 2.-.-.-) > Acyltransferases (EC 2.3.-.-) > Transferring groups other than amino-acyl groups (EC 2.3.1.-)
Comments:
- This enzyme system produces glycolyl-[acyl-carrier protein] units that can be used by non-ribosomal peptide synthases.
- It catalyzes a transketolase-like reaction on ketose phosphates derived from primary metabolism and transfers the resulting glycolyl moiety to a dedicated acyl-carrier protein.
- During the reaction cycle the glycolyl moiety is transferred first to a thiamine diphosphate cofactor, then to a lipoyl cofactor, and eventually to the acyl-carrier protein.
- While D-xylulose 5-phosphate is the best substrate, the enzyme can also accept D-fructose 6-phosphate and D-sedheptulose 7-phosphate.
- During the reaction the lipoyl cofactor is reduced to dihydrolipoyl, which must be oxidized back to lipoyl by an unknown enzyme.
